Ortholog: serine/threonine-protein phosphatase 2A catalytic subunit
KEGG ortholog K04382
Symbol: PPP2C
EC: 3.1.3.16

Pathways:
* mRNA surveillance pathway (map03015)
* MAPK signaling pathway - fly (map04013)
* Sphingolipid signaling pathway (map04071)
* Cell cycle (map04110)
* Cell cycle - yeast (map04111)
* Meiosis - yeast (map04113)
* Oocyte meiosis (map04114)
* Autophagy - other (map04136)
* Autophagy - yeast (map04138)
* Autophagy - animal (map04140)
* PI3K-Akt signaling pathway (map04151)
* AMPK signaling pathway (map04152)
* Adrenergic signaling in cardiomyocytes (map04261)
* TGF-beta signaling pathway (map04350)
* Cornified envelope formation (map04382)
* Hippo signaling pathway (map04390)
* Hippo signaling pathway - fly (map04391)
* Tight junction (map04530)
* T cell receptor signaling pathway (map04660)
* Dopaminergic synapse (map04728)
* Long-term depression (map04730)
* Chagas disease (map05142)
* Hepatitis C (map05160)
* Human papillomavirus infection (map05165)

Diseases:
* Houge-Janssens syndrome (H02632)

Functional classification:
* KEGG Orthology (KO) > Brite Hierarchies > Protein families: metabolism > Protein phosphatases and associated proteins
* KEGG Orthology (KO) > Brite Hierarchies > Protein families: genetic information processing > Messenger RNA biogenesis
* KEGG Orthology (KO) > Brite Hierarchies > Protein families: genetic information processing > Membrane trafficking
* KEGG Orthology (KO) > Brite Hierarchies > Protein families: genetic information processing > Chromosome and associated proteins
* KEGG Orthology (KO) > Brite Hierarchies > Protein families: signaling and cellular processes > Exosome
* Enzymes > 3. Hydrolases > 3.1  Acting on ester bonds > 3.1.3  Phosphoric-monoester hydrolases > 3.1.3.16  protein-serine/threonine phosphatase
* Protein phosphatases and associated proteins > Protein serine/threonine phosphatases > Phosphoprotein phosphatases (PPPs) > Protein phosphatase-2 (PP2A) > Catalytic subunits
* Messenger RNA biogenesis > Eukaryotic type > mRNA surveillance and transport factors > Surveillance factors > Protein phosphatase 2A
* Membrane trafficking > Autophagy > Other autophagy associated proteins > Others
* Chromosome and associated proteins > Eukaryotic type > Centromeric chromatin formation proteins > Other centromeric chromatin formation proteins > PP2A (protein phosphatase 2A)
* Exosome > Exosomal proteins > Exosomal proteins of haemopoietic cells  (B-cell, T-cell, DC-cell, reticulocyte, and mast cell)

Genes in model organisms:
* Homo sapiens (human): PPP2CA, PPP2CB
* Mus musculus (house mouse): Ppp2ca, Ppp2cb
* Drosophila melanogaster (fruit fly): mts
* Caenorhabditis elegans (nematode): let-92
* Saccharomyces cerevisiae (budding yeast): PPH21, PPH22
* Arabidopsis thaliana (thale cress): PP2A-2, PP2A-1, PP2A, PP2A-3, PP2A-4
* Rattus norvegicus (rat): Ppp2cal1, Ppp2ca, Ppp2cb
* Danio rerio (zebrafish): ppp2cab, ppp2cb, ppp2caa
* Schizosaccharomyces pombe (fission yeast): ppa2, ppa1
* Oryza sativa japonica (Japanese rice): PP2A3, 4331747, PP2A2, PP2A1, OsJ_31490

Cross-references:
* COG: COG0639
* GO: 0004722

References:
* Stone SR et al. The nucleotide sequence of the cDNA encoding the human lung protein phosphatase 2A alpha catalytic subunit. Nucleic Acids Res 16:11365 (1988) PMID:2849764
* Hemmings BA et al. The nucleotide sequence of the cDNA encoding the human lung protein phosphatase 2A beta catalytic subunit. Nucleic Acids Res 16:11366 (1988) PMID:2849765
